# Lanatoside C
KEGG compound C13470

Properties:
- Formula: C49H76O20
- Exact mass: 984.493
- Mol weight: 985.1157

Classification:
- Glycosides > O-glycosides > Cardiac glycosides

Comment:
- Same as: D01972

Cross-references:
- CAS: 17575-22-3
- PubChem: 586208
